Organism: Helicobacter pylori (strain HPAG1)

Sub-pathway: D-glyceraldehyde 3-phosphate and acetaldehyde from 2-deoxy-alpha-D-ribose 1-phosphate
Step 1 of 2: Phosphopentomutase, gene deoB (HPAG1_1118), UniProt Q1CS87, EC 5.4.2.7
  2-deoxy-alpha-D-ribose 1-phosphate = 2-deoxy-D-ribose 5-phosphate [RHEA:27658]
  alpha-D-ribose 1-phosphate = D-ribose 5-phosphate [RHEA:18793]
  Cofactors: Mn(2+)
  Location: Cytoplasm
  Evidence for the pathway: by sequence model

Pathway: 2-deoxy-D-ribose 1-phosphate degradation (carbohydrate degradation) in Helicobacter pylori (strain HPAG1).
